Ftx mouse PMID:30237402
GO-CAM causal activity model. Organism: Mus musculus.
Gene products: Ftx, Xist

Activities in causal order:
1. activity of Ftx [mutant phenotype: PMID 30237402]
   is causally upstream of or within step 2 (gene expression) [mutant phenotype: PMID 30237402]

2. gene expression
   input: Xist [PMID 30237402]

3. activity of Ftx [mutant phenotype: PMID 30237402]
   is causally upstream of or within dosage compensation by inactivation of X chromosome [mutant phenotype: PMID 30237402]

4. activity of Ftx [mutant phenotype: PMID 30237402]
   is causally upstream of or within camera-type eye morphogenesis [mutant phenotype: PMID 30237402]

5. activity of Ftx [mutant phenotype: PMID 30237402]
   is causally upstream of or within camera-type eye development [mutant phenotype: PMID 30237402]